Glycan: (Gal)1 (GlcNAc)3 (LFuc)1 (Man)3 (Asn)1
KEGG glycan G13057

Properties:
* Mass: 1404.3 (Asn)
* Composition: (Gal)1 (GlcNAc)3 (LFuc)1 (Man)3 (Asn)1

Reactions:
* UDP-D-galactose + G10770 <=> UDP + G13057 (R09320, EC 2.4.1.-)
* G13057 + H2O <=> N-Acetyl-D-glucosamine + G13058 (R09323, EC 3.2.1.52)

Pathways:
* Various types of N-glycan biosynthesis (map00513)
* Metabolic pathways (map01100)

References:
* Butschi A et al. Caenorhabditis elegans N-glycan core beta-galactoside confers sensitivity towards nematotoxic fungal galectin CGL2. PLoS Pathog 6:e1000717 (2010) PMID:20062796
